Organism: Escherichia coli K-12 MG1655
EC: 3.1.1.85
Location: Cytoplasm
General function: Involved in biotin biosynthetic process
Specific function: Shows carboxylesterase activity with a preference for short chain fatty acid esters (acyl chain length of up to 6 carbons). Also displays a weak thioesterase activity. Can form a complex with CoA, and may be involved in the condensation of CoA and pimelic acid into pimeloyl-CoA, a precursor in biotin biosynthesis

Reactions
Pimelyl-[acyl-carrier protein] methyl ester + Water + Pimeloyl-[acyl-carrier protein] methyl ester <=> Pimelyl-[acyl-carrier protein] + Methanol + Pimeloyl-[acyl-carrier protein]
Ester + Water <=> Alcohol + Carboxylate
a pimeloyl-[acp] methyl ester + Water => Methanol + a pimeloyl-[acp]
a carboxylic ester + Water => an alcohol + a carboxylate + Hydrogen ion
Water + Pimeloyl-[acyl-carrier protein] methyl ester => Methanol + Pimeloyl-[acyl-carrier protein]
Pimelyl-[acyl-carrier protein] methyl ester + Water => pimelyl-[acyl-carrier protein] + Methanol

Pathways
Biotin metabolism (ec00780); Drug metabolism - other enzymes (ec00983); Tropane, piperidine and pyridine alkaloid biosynthesis (ec00960)

Metabolites
Hydrogen ion; Methanol; Pimeloyl-[acyl-carrier protein]; Water

Gene Ontology
Process: biotin biosynthetic process; biotin metabolic process; metabolic process; small molecule metabolic process; vitamin metabolic process; water-soluble vitamin metabolic process

References
PMID 9278503, PMID 16738553, PMID 2678009, PMID 12732651, PMID 11904168

Protein: Carboxylesterase BioH (bioH, b3412, UniProt P13001); also called Biotin synthesis protein BioH